thioredoxin pathway
GO-CAM causal activity model. Organism: Saccharomyces cerevisiae S288C.

Activities:
1. thioredoxin-disulfide reductase (NADPH) activity, enabled by TRR1 [GO_REF:0000123]
   hydron + NADPH(4-) + thioredoxin disulfide => NADP(3-) + thioredoxin dithiol [GO_REF:0000123]
   occurs in: cytosol [GO_REF:0000123]
   part of: cell redox homeostasis [GO_REF:0000123]

2. 
   thioredoxin dithiol => thioredoxin disulfide [GO_REF:0000123]
   occurs in: cytosol [GO_REF:0000123]
   part of: cell redox homeostasis [GO_REF:0000123]

3. thioredoxin-disulfide reductase (NADPH) activity, enabled by TRR2 [GO_REF:0000123]
   thioredoxin disulfide + hydron + NADPH(4-) => thioredoxin dithiol + NADP(3-) [GO_REF:0000123]
   occurs in: cytosol [GO_REF:0000123]
   part of: cell redox homeostasis [GO_REF:0000123]

Gene products: TRR1, TRR2